# Histidine decarboxylase (HDC, UniProt P19113)

Organism: Homo sapiens
Cofactors: Pyridoxal 5'-phosphate
EC: 4.1.1.22
Copies in the complex: 2

## Reactions catalysed
L-Histidine => Histamine + Carbon dioxide

## Function
Catalyzes the biosynthesis of histamine from histidine.